Pathway figure: Canonical Notch Signaling Pathway: Structural And Biochemical Insights Into Shape, Sugar, And Force
Paper: The Canonical Notch Signaling Pathway: Structural And Biochemical Insights Into Shape, Sugar, And Force. Rhett A. Kovall, et al. Dev Cell. ;41(3):228-241. PMC5492985, Figure 2
Automatic matches of the figure's words to Homo sapiens gene names (unchecked): RBPJ, KDM5A, KMT2D, EZH2, KDM1B

Caption: (A) CSL (green) interacts with NICD (dark blue) through the high affinity WFP tri-peptide (hidden by RBPj) and the low affinity ANK domain, positioned at optimal distance by the RAM domain. MAML1 (red) binds to the interface between the ANK and the CSL, and recruits the histone acetylases p300 (pink). P300 convers H3K27 to H3K27ac, a modification enriched in enhancers. Details on specifically how the Notch TAD stimulates transcription are lacking. (B) in the absence of NICD, the short term consequences include recruitment of Kdm5a to the chromatin and loss of H3K4me3. This is a reversible state. (C) If CKII activity is low or absent, Mint/SHARP will instead recruit Kmt2D which will maintain chromatin in the permissive H3K27ac and H3K4me3 state, bookmarking the site for future Notch-mediated activation. (D) in cells lacking NICD and containing active CKII, RBP recruits phosphorylated Mint/SHARP, which bings to NCor. This complex is associated with Histone deacetylases (HDAC) that restore H3K27. The Ezh2 protein in the PRC2 complex than converts H3K27 to H3K27me3, establishing a repressed state propagated further by removal of methyl groups from K4 by Kdm1b.
